# The Ethane-modified DNA NanoPore (ED-NP) Family (TC 1.D.329)

Transporter Classification Database family. Class 1: Channels/Pores; subclass 1.D: Non-Ribosomally Synthesized Channels.

The Ethane-modified DNA NanoPore (ED-NP) Family DNA nanopores can be designed flexibly and operate easily while maintaining good biocompatibility. However, because of the small size and good biocompatibility of DNA nanopores, they don't form stable channels on the plasma membrane of live cells. This limits the applicability of DNA nanopores in vivoLi et al. 2023 constructed ethane-phosphorothioate (PPT) groups modifying DNA nanopores (E-DNA nanopores) to simulate biological channels for the transmembrane transport of small molecules. The E-DNA nanopores were found to be more hydrophobic and stable to anchor at the plasma membrane of live cells for a longer time window for subsequent transmembrane transport after the modification of ethane-PPT groups. The membrane-spanning E-DNA nanopores with a longer dwell time window could inspire the design of new DNA nanostructures and expand their biological applications including biosensing and sequencing, construction of artificial cells and regulation of transmembrane transport (Li et al. 2023).